Drug: Dibenzepin hydrochloride (JAN/USAN)
KEGG drug D01314

Properties
  Formula: C18H21N3O. HCl
  Exact mass: 331.1451
  Mol weight: 331.84

Efficacy
  Antidepressant

Class
  Neuropsychiatric agent
  DG01730  Non-selective monoamine reuptake inhibitor
  DG01728  Tricyclic antidepressant

Classification
  Anatomical Therapeutic Chemical (ATC) classification > N NERVOUS SYSTEM > N06 PSYCHOANALEPTICS > N06A ANTIDEPRESSANTS > N06AA Non-selective monoamine reuptake inhibitors > N06AA08 Dibenzepin
  Drug groups > Neuropsychiatric agent > DG01730  Non-selective monoamine reuptake inhibitor > DG00933  Dibenzepin
  Drug groups > Neuropsychiatric agent > DG01728  Tricyclic antidepressant > DG00933  Dibenzepin

Comment
  ATC code: N06AA08
  Chemical structure group: DG00933

Cross-references
  CAS: 315-80-0
  PubChem: 7848377
  LigandBox: D01314
